Organism: Homo sapiens
Source: miRTarBase
Content: experimentally tested microRNA to target interactions; genes are those of the organism named

Weak evidence from HITS-CLIP, PMID 19536157 (1):
- SLFN12 (schlafen family member 12)

Weak evidence from HITS-CLIP, PMID 21572407 (1):
CYB5B

Weak evidence from HITS-CLIP, PMID 23313552 (4):
BRI3BP, OTUD5, RHOBTB3, SMC1A

Weak evidence from HITS-CLIP, PMID 23824327 (1):
DCX

Weak evidence from HITS-CLIP, PMID 24906430 (8):
BDH1 CDK15 FAM117B KCNQ5 LPP MARCHF4 ONECUT3 SPRY4

Weak evidence from PAR-CLIP, PMID 20371350 (3):
ARPC3, KANSL1L, NUFIP2

Weak evidence from PAR-CLIP, PMID 21572407 (2):
ADSS2 MARCHF9

Weak evidence from PAR-CLIP, PMID 22012620 (7):
PHOX2A TMEM86A PFN1 NUP93 CCSAP MTA3 RRAD

Weak evidence from PAR-CLIP, PMID 22100165 (2):
- ARHGAP29 (Rho GTPase activating protein 29)
- ZFP3 (ZFP3 zinc finger protein)

Weak evidence from PAR-CLIP, PMID 23446348 (2):
- CECR2 (CECR2 histone acetyl-lysine reader)
- PPP1R9B (protein phosphatase 1 regulatory subunit 9B)

Weak evidence from PAR-CLIP, PMID 23592263 (32):
SP2, MYL9, REXO1, SUMO1, PNMA8B, GPRC5A, PNPLA6, YAE1, RNF144B, CALR, ANKRD40, IP6K1, CDCA3, RAB15, SETD5, APEX1, B3GALNT2, CTDNEP1, SESTD1, RREB1, ZNF845, NAA50, BRPF1, ZBTB46, RASGRP3,
AP2M1, TMBIM6, SLC2A4, SEPTIN8, SRSF1, YIPF2, SF3B3

Weak evidence from PAR-CLIP, PMID 26701625 (25):
- ATG9A (autophagy related 9A)
- C22orf39 (chromosome 22 open reading frame 39)
- CAMTA2 (calmodulin binding transcription activator 2)
- DDX39B (DExD-box helicase 39B)
- DMTN (dematin actin binding protein)
- DNMT1 (DNA methyltransferase 1)
- GDI1 (GDP dissociation inhibitor 1)
- GLIS2 (GLIS family zinc finger 2)
- LARP1 (La ribonucleoprotein 1, translational regulator)
- MAFG (MAF bZIP transcription factor G)
- MAPKAPK2 (MAPK activated protein kinase 2)
- MYH14 (myosin heavy chain 14)
- NACC1 (nucleus accumbens associated 1)
- NFE2L1 (NFE2 like bZIP transcription factor 1)
- OGDH (oxoglutarate dehydrogenase)
- P4HB (prolyl 4-hydroxylase subunit beta)
- PABPN1 (poly(A) binding protein nuclear 1)
- PLEC (plectin)
- POLL (DNA polymerase lambda)
- SCAMP4 (secretory carrier membrane protein 4)
- SENP2 (SUMO specific peptidase 2)
- SMYD5 (SMYD family member 5)
- SREBF1 (sterol regulatory element binding transcription factor 1)
- TTLL12 (tubulin tyrosine ligase like 12)
- USP22 (ubiquitin specific peptidase 22)

Weak evidence from PAR-CLIP, PMID 27292025 (7):
- TESPA1 (thymocyte expressed, positive selection associated 1)
- PPIA (peptidylprolyl isomerase A)
- MDK (midkine)
- CORO7 (coronin 7)
- RPL23A (ribosomal protein L23a)
- TLN1 (talin 1)
- LDLR (low density lipoprotein receptor)

microRNA: hsa-miR-6782-5p
